Organism: Vibrio splendidus LGP32
Source: RegPrecise 3
Regulator type: Transcription factor
Regulation mode: repressor
Size: 5 genes in 2 operons
Method: comparative genomics reconstruction; positions are relative to the first gene's start codon

Regulated operons:
Operon bioA
  Site: CTGTCAACA-(16)-AGTTTACAT at -72 (score 7.8)
  bioA (VS_2041): Adenosylmethionine-8-amino-7-oxononanoate aminotransferase (EC 2.6.1.62)
Operon bioB-bioF-bioC-bioD
  Site: ATGTAAACT-(16)-TGTTGACAG at -121 (score 7.8)
  bioB (VS_2040): Biotin synthase (EC 2.8.1.6)
  bioF (VS_2039): 8-amino-7-oxononanoate synthase (EC 2.3.1.47)
  bioC (VS_2038): Biotin synthesis protein bioC
  bioD (VS_2037): Dethiobiotin synthetase (EC 6.3.3.3)

Regulon: BirA regulon
Biological process: Biotin biosynthesis
Effector: Biotin
Regulator family: BirA
Regulator locus tag: VS_2979
Regulog: BirA - Vibrionales
